Regulon: CAGL0G08844g regulon
Species: Candida glabrata CBS138
Database: YEASTRACT+
Systematic name: CAGL0G08844g
Targets: 340 genes: 0 with DNA binding evidence, 340 with expression evidence, 0 with both
Sign: positive means that the factor raises the gene's expression

RNA-seq - wt vs TF mutant (indirect evidence; PMID 26347728). Strain CBS138. Condition: Control. Genes negatively regulated (144):
ACO1, ADH1, ADH6, ALD5, APT1, ASC1, ASN2, CAGL0A01760g, CAGL0A03168g, CAGL0A03212g, CAGL0A03300g, CAGL0A03388g, CAGL0A04301g, CAGL0A04521g, CAGL0B00242g, CAGL0B01203g, CAGL0B02717g, CAGL0B03465g, CAGL0B03707g, CAGL0B03883g, CAGL0C02783g, CAGL0C03069g, SDH2, CAGL0C04697g, CAGL0C04807g,
CAGL0C04873g, CAGL0D02244g, CAGL0D04488g, CAGL0D05412g, CAGL0D05566g, CAGL0E01507g, CAGL0E02057g, CAGL0E02233g, CAGL0E02321g, CAGL0E02519g, CAGL0E03872g, CAGL0F01221g, TEC2, CAGL0F06809g, CAGL0F07073g, ZCF15, CAGL0F08239g, CAGL0F08459g, CAGL0G02079g, CAGL0G04015g, CAGL0G04521g, CAGL0G04741g, CAGL0G05027g, IPT1, CAGL0G07469g,
CAGL0G07667g, CAGL0G07953g, CAGL0G08866g, CAGL0G09581g, CAGL0H01353g, CAGL0H03839g, CAGL0H04829g, CAGL0H07051g, CAGL0H08525g, CAGL0H08734g, CAGL0H09262g, CAGL0I01276g, CAGL0I01496g, CAGL0I02574g, CAGL0I03322g, CAGL0I04224g, CAGL0I04752g, CAGL0I05566g, CAGL0I06116g, CAGL0I06831g, CAGL0I07447g, CAGL0I07837g, CAGL0I08481g, CAGL0J00495g, CAGL0J00737g,
CAGL0J02354g, CAGL0J04070g, CAGL0J04268g, CAGL0J05984g, CAGL0J09988g, CAGL0J11220g, CAGL0K00671g, CAGL0K01529g, CAGL0K01551g, CAGL0K03905g, CAGL0K04367g, NOX1, RED1, CAGL0K07832g, CAGL0K08272g, CAGL0K10208g, CAGL0K10780g, CAGL0K12628g, CAGL0L00157g, CAGL0L00825g, CAGL0L03377g, CAGL0L07766g, CAGL0L08114g, CAGL0L10164g, CAGL0L10780g,
CAGL0L10868g, CAGL0L11902g, CAGL0M00814g, SAC7, CAGL0M01870g, CAGL0M03949g, CAGL0M04301g, CAGL0M04917g, CAGL0M07513g, EFG1, CAGL0M07942g, CAGL0M10593g, CAGL0M11660g, DYS1, EFB1, EFT2, ENO1, EPA23, EPA8, ERG2, FBA1, FKS1, FUR1, GAS5, GPM1,
HXT4, INO1, INO2, MDH1, MET15, MET6, MIG1, PDC1, PEX21, PFK2, PGD1, PGK1, PYK1, RPS11B, SAM1, SCS7, SIT1, TPI1, YPS3

RNA-seq - wt vs TF mutant (indirect evidence; PMID 26347728). Strain CBS138. Condition: Low pH. Genes negatively regulated (107):
ADK1, ATP1, BNR1, CAGL0A00627g, CAGL0A00825g, CAGL0A01408g, CAGL0A03740g, CAGL0A03828g, CAGL0B00462g, CAGL0B02167g, CAGL0B02541g, CAGL0B03641g, CAGL0B04543g, CAGL0C00539g, CAGL0C01133g, CAGL0C03047g, CAGL0C03245g, CAGL0C05027g, PXA2, CAGL0D00528g, CAGL0D01738g, CAGL0E04180g, CAGL0E05500g, CAGL0F00209g, CAGL0F05467g,
CAGL0F05907g, CAGL0F05951g, FET3, CAGL0F06963g, CAGL0F08173g, CAGL0G02761g, CAGL0G05511g, CAGL0G05852g, CAGL0G06754g, CAGL0H00594g, CAGL0H02123g, CAGL0H02255g, CAGL0H02717g, CAGL0H03927g, CAGL0H05577g, CAGL0H06787g, CAGL0H07975g, CAGL0H08547g, CAGL0H09438g, CAGL0I05544g, CAGL0I05764g, CAGL0I05940g, FTR1, CAGL0I07117g, MSH2,
CAGL0I08305g, CAGL0I09064g, CAGL0I09328g, ADH2, CAGL0J01774g, CAGL0J03586g, MGE1, CAGL0J04224g, CAGL0J04400g, CAGL0J05104g, CAGL0J06424g, CAGL0J06996g, PMT2, CAGL0J08888g, CAGL0J09900g, CAGL0J10516g, CAGL0K00605g, CAGL0K01815g, CAGL0K05225g, CAGL0K10098g, CAGL0K11616g, CAGL0K11770g, CAGL0K11880g, CAGL0K11968g, CAGL0L00649g,
CAGL0L01353g, CAGL0L03223g, CAGL0L04532g, CAGL0L05346g, TIR6, CAGL0L09086g, CAGL0L09273g, CAGL0L12276g, CAGL0L12650g, CAGL0L12958g, CAGL0L13200g, CAGL0M02651g, CAGL0M03729g, CAGL0M06369g, CAGL0M11550g, CAGL0M11924g, CAGL0M12837g, CEP3, CSE4, DIP5, EPA2, EPA8, ERG2, HEM1, HIS1,
MET13, MET6, PEX13, SIR3, TNR1, VRG4, YPS2

RNA-seq - wt vs TF mutant (indirect evidence; PMID 26347728). Strain CBS138. Condition: Control. Genes positively regulated (59):
AHP1, CAGL0A00847g, CAGL0A03080g, CAGL0A03971g, CAGL0B00836g, CAGL0B03855g, CAGL0C03784g, CAGL0C04917g, CAGL0D03388g, CAGL0E00517g, CAGL0E02937g, CAGL0F01551g, CAGL0F08085g, CAGL0G03883g, CAGL0G08844g, CAGL0H02409g, CAGL0H02519g, CAGL0H04345g, CAGL0H04851g, CAGL0H05819g, CAGL0H09328g, CAGL0H09548g, CAGL0I00682g, PEP12, CAGL0I01826g,
CAGL0I04972g, CAGL0I05588g, CAGL0I07249g, CAGL0I09592g, CAGL0J03124g, CAGL0J09086g, CAGL0J11814g, CAGL0K00627g, CAGL0K01001g, CAGL0K01177g, CAGL0K01331g, CAGL0K05813g, CAGL0K06215g, CAGL0K07315g, CAGL0K12870g, CAGL0L02387g, CAGL0L03179g, CAGL0L04378g, CAGL0L04400g, CAGL0L09581g, CAGL0L11088g, CAGL0M11638g, CAGL0M13255g, CAGL0M13277g, CIR1,
COX2, HSP12, HXT1, LYS12, MRP10, PDX3, SEC53, SMD2, TOS8

RNA-seq - wt vs TF mutant (indirect evidence; PMID 26347728). Strain CBS138. Condition: Low pH. Genes positively regulated (36):
CAGL0B00352g, CAGL0B04169g, CAGL0C02893g, NTH2, CAGL0D04972g, CAGL0E03762g, CAGL0F07645g, CAGL0F07777g, CAGL0F08943g, CAGL0G08844g, CAGL0H04873g, FBP1, CAGL0H07227g, CAGL0H08778g, CAGL0I01694g, SUT1, CAGL0I04290g, CAGL0I05874g, CAGL0I06248g, CAGL0I06424g, CAGL0I06765g, CAGL0K00627g, CAGL0K00649g, CAGL0K02145g, CAGL0K03421g,
CAGL0K04411g, CAGL0K05401g, CAGL0K05533g, CAGL0K09372g, CAGL0K12958g, CAGL0L07458g, CAGL0M03663g, CAGL0M13519g, EPA23, PUP1, UTR4
